Reaction: N-acetyl-alpha-D-glucosaminyl-diphospho-ditrans,octacis-undecaprenol 4-epimerase
KEGG reaction R10554

Equation:
N-Acetyl-D-glucosaminyldiphosphoundecaprenol <=> N-Acetyl-alpha-D-galactosaminyl-diphospho-ditrans,octacis-undecaprenol

Compounds:
- N-Acetyl-D-glucosaminyldiphosphoundecaprenol (C01289, C63H105NO12P2)
- N-Acetyl-alpha-D-galactosaminyl-diphospho-ditrans,octacis-undecaprenol (C20620, C63H105NO12P2)

Substrate-product pairs:
- N-Acetyl-D-glucosaminyldiphosphoundecaprenol / N-Acetyl-alpha-D-galactosaminyl-diphospho-ditrans,octacis-undecaprenol (RC00289)

Enzymes:
- N-acetyl-alpha-D-glucosaminyl-diphospho-ditrans,octacis-undecaprenol 4-epimerase (EC 5.1.3.26)

Cross-references:
- RHEA: 34106
